Pathway figure: Mechanism map of the synthetic lethality interaction between PRMT5 and MTAP (by Figdraw)
Paper: Unleashing the Power of Synthetic Lethality: Augmenting Treatment Efficacy through Synergistic Integration with Chemotherapy Drugs. Yajing Du, et al. Pharmaceutics. 2023 Oct;15(10). PMC10610204, F6

Caption: The mechanism map of the synthetic lethality interaction between PRMT5 and MTAP (by Figdraw). (A) In normal cells, MTAP is active and able to convert MTA to SAM by methionine salvage pathway. SAM acts as a substrate for PRMT5 to form SDMA through methylation, and PRMT5 inhibitors can relatively reduce methylation. (B) In MTAP-mutant cancer cells, MTAP is inactivated and fails to catalyze MTA, causing excessive accumulation of MTA in the cells. At this time, MTA competes with the substrate SAM of PRMT5, inhibits the activity of PRMT5, and leads to increased sensitivity to PRMT5 depletion. If PRMT5 inhibitors are used, cell death will occur. The red arrow indicates that the reaction is activated. The grey arrow indicates that the reaction is inactivated.
